A biochemical reaction

Equation:
Acyl-CoA + L-Tyrosine <=> N-Acyl-L-tyrosine + CoA

This reaction is acyl-CoA:aromatic amino acid N-acetyltransferase.
KEGG reaction R13677

Enzymes:
* aromatic amino acid N-acyltransferase (EC 2.3.1.339)
